Pathway figure: Effect of cGAS-STING in osteoarthritis development
Paper: STING promotes senescence, apoptosis, and extracellular matrix degradation in osteoarthritis via the NF-κB signaling pathway. Qiang Guo, et al. Cell Death Dis. 2021 Jan;12(1):13. PMC7791051, F8
Text mining of the figure suggests these Homo sapiens genes: IL18, CGAS, CHUK, IKBKG, IKBKB, NFKB1, NFKB2, REL, RELA, RELB

Caption: Schematic illustration of effect of cGAS-STING in osteoarthritis development.
